Ortholog: elongation factor Tu
KEGG ortholog K02358
Symbol: tuf, TUFM

Pathways
- Plant-pathogen interaction (map04626)

Diseases
- Combined oxidative phosphorylation deficiency (H00891)

Functional classification
- KEGG Orthology (KO) > Brite Hierarchies > Protein families: genetic information processing > Translation factors
- KEGG Orthology (KO) > Brite Hierarchies > Protein families: genetic information processing > Mitochondrial biogenesis
- KEGG Orthology (KO) > Brite Hierarchies > Protein families: signaling and cellular processes > Exosome
- Translation factors > Eukaryotic type > Elongation factors
- Translation factors > Prokaryotic type > Elongation factors
- Mitochondrial biogenesis > Mitochondrial DNA transcription, translation, and replication factors > Mitochondrial transcription and translation factors > Mitochondrial translation factors
- Exosome > Exosomal proteins > Exosomal proteins of haemopoietic cells  (B-cell, T-cell, DC-cell, reticulocyte, and mast cell)
- Exosome > Exosomal proteins > Exosomal proteins of breast cancer cells
- Exosome > Exosomal proteins > Exosomal proteins of colorectal cancer cells

Genes in model organisms
- Homo sapiens (human): TUFM
- Mus musculus (house mouse): Tufm
- Drosophila melanogaster (fruit fly): mEFTu2, mEFTu1
- Caenorhabditis elegans (nematode): tufm-2, tufm-1
- Saccharomyces cerevisiae (budding yeast): TUF1
- Arabidopsis thaliana (thale cress): AT4G02930, RABE1b
- Escherichia coli K-12 MG1655: tufA, tufB
- Bacillus subtilis subsp. subtilis 168: tufA
- Rattus norvegicus (rat): Tufm
- Danio rerio (zebrafish): tufm
- Schizosaccharomyces pombe (fission yeast): tuf1
- Oryza sativa japonica (Japanese rice): 4334800, 9270837
- Mycobacterium tuberculosis H37Rv: tuf
- Pseudomonas aeruginosa PAO1: tufA, tufB
- Synechocystis sp. PCC 6803: tufA

Cross-references
- COG: COG0050
- GO: 0003746

References
- Noble CG and Song H. Structural studies of elongation and release factors. Cell Mol Life Sci 65:1335-46 (2008) doi:10.1007/s00018-008-7495-6
- Spremulli LL et al. Initiation and elongation factors in mammalian mitochondrial protein biosynthesis. Prog Nucleic Acid Res Mol Biol 77:211-61 (2004) doi:10.1016/S0079-6603(04)77006-3
- Myers AM et al. Mitochondrial protein synthesis is required for maintenance of intact mitochondrial genomes in Saccharomyces cerevisiae. EMBO J 4:2087-92 (1985) PMID:3905388
